# Langerhans cell histiocytosis
KEGG disease H01512
Category: Cancer

Langerhans cell histiocytosis (LCH) is a rare histiocytic disorder characterized by a clonal proliferation of specialized cells with characteristics resembling antigen-presenting cells that reside in the skin and mucosa. Its clinical presentation is variable and ranges from isolated skin or bone disease to a life-threatening multisystem condition. Historically, it has been hypothesized that the disease originated from epidermal Langerhans cells. However, new evidence supports a model in which LCH occurs as a consequence of a misguided differentiation programme of myeloid dendritic cell precursors. In LCH, there is a very high frequency of activating mutations in MAPK signaling pathway genes, most notably BRAF-V600E, as well as MAP2K1. Genetic, molecular and functional data implicate activation of the MAPK (ERK) signalling pathway at critical stages in myeloid differentiation as an essential and universal driver of LCH pathology.

Genes:
* BRAF (mutation) (B-Raf proto-oncogene, serine/threonine kinase)
* MAP2K1 (mutation) (mitogen-activated protein kinase kinase 1)

Drugs:
* Vinblastine sulfate

Classification:
* Human diseases in ICD-11 classification > 02 Neoplasms > Neoplasms of haematopoietic or lymphoid tissues > 2B31  Histiocytic or dendritic cell neoplasms

Cross-references:
* ICD-11: 2B31.2
* MeSH: D006646

References:
* Harmon CM and Brown N. Langerhans Cell Histiocytosis: A Clinicopathologic Review and Molecular Pathogenetic Update. Arch Pathol Lab Med 139:1211-4 (2015) PMID:26414464 [description, gene,marker, tumor type]
* Berres ML et al. Progress in understanding the pathogenesis of Langerhans cell histiocytosis: back to Histiocytosis X? Br J Haematol 169:3-13 (2015) PMID:25430560 [description, pathway, gene, marker, drug]
* Zinn DJ et al. Langerhans Cell Histiocytosis: Emerging Insights and Clinical Implications. Oncology (Williston Park) 30:122-32, 139 (2016) PMID:26888790 [pathway, gene, marker]
* Grana N. Langerhans cell histiocytosis. Cancer Control 21:328-34 (2014) PMID:25310214 [description, gene, marker, drug]
* Allen CE et al. How I treat Langerhans cell histiocytosis. Blood 126:26-35 (2015) PMID:25827831 [pathway, gene, drug]
* Badalian-Very G et al. Pathogenesis of Langerhans cell histiocytosis. Annu Rev Pathol 8:1-20 (2013) PMID:22906202 [marker]
